N-Isopropylammelide (cpd03961) in ModelSEED biochemistry

formula C6H10N4O2, charge 0, mass 170.0; SMILES CC(C)Nc1nc(=O)[nH]c(=O)[nH]1; InChIKey DBFMBHXVWIURSV-UHFFFAOYSA-N

Synonyms: 2,4-dihydroxy-6-(isopropylamino)-s-triazine; 6-(isopropylamino)-1,3,5-triazine-2,4-diol; OOIT

KEGG C06553; MetaCyc N-ISOPROPYLAMMELIDE; ChEBI 17247

Consumed in:
- Ethylamine + N-Isopropylammelide => H2O + H+ + Hydroxyatrazine (rxn03845, EC 3.5.4.43, 3.5.99.3)
- H2O + H+ + N-Isopropylammelide <=> Cyanuric acid + 2-Propanamine (rxn03846, EC 3.5.4.42, 3.5.99.4)
- H2O + NH3 + N-Isopropylammelide => CO2 + 7 H+ + Deisopropylhydroxyatrazine (rxn20728)